Text mining of the figure suggests these Homo sapiens genes: ATM, FOXA1, BRCA1, BRCA2, RAD51, CYP2C18, EPHX2, NSDHL
Text mining of the figure suggests these Mus musculus genes: Atm, Foxa1, Brca1, Brca2, Rad51, Ephx2, Nsdhl

Caption: An integrated pathway model involving FOXA1 in breast cancer. The figure shows how information from different pathway database sources are readily integrated, queried, and analyzed together in HPD for FOXA1-related breast cancer signaling studies.
Paper: HPD: an online integrated human pathway database enabling systems biology studies. Sudhir R Chowbina, et al. BMC Bioinformatics. 2009;10(Suppl 11):S5-S5. PMC3226194, F7
Pathway figure: An integrated pathway model involving FOXA1 in breast cancer
